Pathway figure: Proteomic analysis of chromoplasts from six crop species reveals insights into chromoplast function and development
Paper: Proteomic analysis of chromoplasts from six crop species reveals insights into chromoplast function and development. Yong-Qiang Wang, et al. J Exp Bot. 2013 Feb;64(4):949-961. PMC3580812, F4
Text mining of the figure suggests these Homo sapiens genes: CCS

Caption: Simplified scheme of carotenoid biosynthetic pathway. The enzymes identified in the chromoplast proteomes are boxed. The crop species representing by numbers that contain the particular carotenoid pathway proteins are aligned next to the enzymes in the pathway: 1, watermelon; 2, tomato; 3, carrot; 4, cauliflower; 5, papaya; 6, pepper. ABA, abscisic acid; CCD, carotenoid cleavage dioxygenase; CCS, capsanthin/capsorubin synthase; CMK, 4-(cytidine 5’-diphospho)-2-C-methyl-d-erythritol kinase; CrtISO, ζ-carotene isomerase/carotenoid isomerase; CYP97A, β-carotene hydroxylase (P450); CYP97C, ε-carotene hydroxylase (P450); DXR, 1-deoxy-d-xylulose-5-phosphate reductase; DXS, 1-deoxy-d-xylulose-5-phosphate synthase; GGPPS, geranylgeranyl diphosphate synthase; HDR, 4-hydroxy-3-methylbut-2-enyl diphosphate reductase; HDS, hydroxymethylbutenyl diphosphate synthase; HYD, β-carotene hydroxylase gene; IDI, isopentenyl diphosphate isomerase; LCY-b, lycopene β-cyclase; LCY-e, lycopene ε-cyclase; MCT, 2-C-methyl-d-erythritol 4-phosphate cytidylyltransferase; MDS, 2-C-methyl-d-erythritol-2,4-cyclodiphosphate synthase; NCED, 9-cis-epoxycarotenoid dioxygenase; PDS, phytoene desaturase; PSY, phytoene synthase; VDE, violaxanthin de-epoxidase; ZDS, ζ-carotene desaturase; ZEP, zeaxanthin epoxidase; Z-ISO, ζ-carotene isomerase.
